Organism: Lactobacillus acidophilus (strain ATCC 700396 / NCK56 / N2 / NCFM)

Member: Formate--tetrahydrofolate ligase 1, gene fhs1 (LBA1153), UniProt Q5FJY2, EC 6.3.4.3
  (6S)-5,6,7,8-tetrahydrofolate + formate + ATP = (6R)-10-formyltetrahydrofolate + ADP + phosphate [RHEA:20221]
  Evidence for the pathway: by sequence model
Member: Formate--tetrahydrofolate ligase 2, gene fhs2 (LBA1562), UniProt Q5FIU5, EC 6.3.4.3
  (6S)-5,6,7,8-tetrahydrofolate + formate + ATP = (6R)-10-formyltetrahydrofolate + ADP + phosphate [RHEA:20221]
  Evidence for the pathway: by sequence model
Member: Bifunctional protein FolD, gene folD (LBA1332), UniProt Q5FJG5, EC 1.5.1.5, 3.5.4.9
  (6R)-5,10-methylene-5,6,7,8-tetrahydrofolate + NADP(+) = (6R)-5,10-methenyltetrahydrofolate + NADPH [RHEA:22812]
  (6R)-5,10-methenyltetrahydrofolate + H2O = (6R)-10-formyltetrahydrofolate + H(+) [RHEA:23700]
  Function: Catalyzes the oxidation of 5,10-methylenetetrahydrofolate to 5,10-methenyltetrahydrofolate and then the hydrolysis of 5,10-methenyltetrahydrofolate to 10-formyltetrahydrofolate.
  Evidence for the pathway: by sequence model
Member: Serine hydroxymethyltransferase, gene glyA (LBA0261), UniProt Q5FMC0, EC 2.1.2.1
  (6R)-5,10-methylene-5,6,7,8-tetrahydrofolate + glycine + H2O = (6S)-5,6,7,8-tetrahydrofolate + L-serine [RHEA:15481]
  Cofactors: pyridoxal 5'-phosphate
  Location: Cytoplasm
  Function: Catalyzes the reversible interconversion of serine and glycine with tetrahydrofolate (THF) serving as the one-carbon carrier. This reaction serves as the major source of one-carbon groups required for the biosynthesis of purines, thymidylate, methionine, and other important biomolecules. Also exhibits THF-independent aldolase activity toward beta-hydroxyamino acids, producing glycine and aldehydes, via a retro-aldol mechanism.
  Evidence for the pathway: by sequence model

Pathway: tetrahydrofolate interconversion (one-carbon metabolism) in Lactobacillus acidophilus (strain ATCC 700396 / NCK56 / N2 / NCFM).
